Organism: Prochlorococcus marinus (strain MIT 9515)

Sub-pathway: dimethylallyl diphosphate from (2E)-4-hydroxy-3-methylbutenyl diphosphate
Step 1 of 1: 4-hydroxy-3-methylbut-2-enyl diphosphate reductase, gene ispH (P9515_02971), UniProt A2BUP5, EC 1.17.7.4
  isopentenyl diphosphate + 2 oxidized [2Fe-2S]-[ferredoxin] + H2O = (2E)-4-hydroxy-3-methylbut-2-enyl diphosphate + 2 reduced [2Fe-2S]-[ferredoxin] + 2 H(+) [RHEA:24488]
  dimethylallyl diphosphate + 2 oxidized [2Fe-2S]-[ferredoxin] + H2O = (2E)-4-hydroxy-3-methylbut-2-enyl diphosphate + 2 reduced [2Fe-2S]-[ferredoxin] + 2 H(+) [RHEA:24825]
  Cofactors: [4Fe-4S] cluster
  Evidence for the pathway: by sequence model

Pathway: dimethylallyl diphosphate biosynthesis (isoprenoid biosynthesis) in Prochlorococcus marinus (strain MIT 9515).
